N-acetylmuramate degradation in Mannheimia succiniciproducens (strain KCTC 0769BP / MBEL55E)

Class: Amino-sugar metabolism

Member: N-acetylmuramic acid 6-phosphate etherase, gene murQ (MS1987), UniProt Q65R16, EC 4.2.1.126
  N-acetyl-D-muramate 6-phosphate + H2O = N-acetyl-D-glucosamine 6-phosphate + (R)-lactate [RHEA:26410]
  Function: Specifically catalyzes the cleavage of the D-lactyl ether substituent of MurNAc 6-phosphate, producing GlcNAc 6-phosphate and D-lactate. Together with AnmK, is also required for the utilization of anhydro-N-acetylmuramic acid (anhMurNAc) either imported from the medium or derived from its own cell wall murein, and thus plays a role in cell wall recycling.
  Evidence for the pathway: by sequence model
